MNXR176363: pullulanase

Reaction: alpha-maltotriose = pullulan + H2O
Not balanced or not checked.
Compounds:
- alpha-maltotriose (MNXM1104527; chebi:27931), C18H32O16, charge 0, SMILES OC[C@H]1O[C@H](O[C@H]2[C@H](O)[C@@H](O)[C@@H](O[C@H]3[C@H](O)[C@@H](O)[C@@H](O)O[C@@H]3CO)O[C@@H]2CO)[C@H](O)[C@@H](O)[C@@H]1O
- pullulan (MNXM741325; metacycM:Pullulans), C54H91O46*, charge 0, SMILES [*]O[C@H]1O[C@H](CO)[C@@H](O[C@H]2O[C@H](CO)[C@@H](O[C@H]3O[C@H](CO[C@H]4O[C@H](CO)[C@@H](O[C@H]5O[C@H](CO)[C@@H](O[C@H]6O[C@H](CO[C@H]7O[C@H](CO)[C@@H](O[C@H]8O[C@H](CO)[C@@H](O[C@H]9O[C@H](CO)[C@@H](O)[C@H](O)[C@H]9O)[C@H](O)[C@H]8O)[C@H](O)[C@H]7O)[C@@H](O)[C@H](O)[C@H]6O)[C@H](O)[C@H]5O)[C@H](O)[C@H]4O)[C@@H](O)[C@H](O)[C@H]3O)[C@H](O)[C@H]2O)[C@H](O)[C@H]1O
- H2O (WATER; mnx:WATER), H2O, charge 0, SMILES [H]O[H]
EC numbers: 3.2.1.41 (pullulanase)

The same reaction in each source database:
- ModelSEED rxn22763 (pullulanase; R-enzyme; RXN-12302.c; alpha-dextrin endo-1,6-alpha-glucosidase; amylopectin 6-glucanohydrolase; bacterial debranching enzyme; debranching enzyme; limit dextrinase (erroneous); pullulan 6-alpha-glucanohydrolase; pullulan alpha-1,6-glucanohydrolase): H2O + Pullulans = Amylotriose
